Radiation-Protective Agents
Chlorocebus sabaeus, Comparative Toxicogenomics Database, MeSH D011837

Effects on cell and tissue processes:
- Radiation-Protective Agents results in decreased cellular response to gamma radiation, in Kidney, Epithelial Cells, Cell Line, Transformed (PMID 38894622)
